An enzyme

[Reaction]
  n ATP + [tubulin]-L-glutamate + n L-glutamate = [tubulin]-(gamma-(poly-alpha-L-glutamyl)-L-glutamyl)-L-glutamate + n ADP + n phosphate (overall reaction)
  (1a) ATP + [tubulin]-L-glutamate + L-glutamate = [tubulin]-(gamma-L-glutamyl)-L-glutamate + ADP + phosphate
  (1b) ATP + [tubulin]-(gamma-L-glutamyl)-L-glutamate + L-glutamate = [tubulin]-(alpha-L-glutamyl-gamma-L-glutamyl)-L-glutamate + ADP + phosphate
  (1c) ATP + [tubulin]-(alpha-L-glutamyl-gamma-L-glutamyl)-L-glutamate + n L-glutamate = [tubulin]-(gamma-(poly-alpha-L-glutamyl)-L-glutamyl)-L-glutamate + n ADP + n phosphate

[Substrates]
  ATP; [tubulin]-L-glutamate; L-glutamate; [tubulin]-(gamma-L-glutamyl)-L-glutamate; [tubulin]-(alpha-L-glutamyl-gamma-L-glutamyl)-L-glutamate

[Products]
  [tubulin]-(gamma-(poly-alpha-L-glutamyl)-L-glutamyl)-L-glutamate; ADP; phosphate; [tubulin]-(gamma-L-glutamyl)-L-glutamate; [tubulin]-(alpha-L-glutamyl-gamma-L-glutamyl)-L-glutamate

The enzyme described above: tubulin-glutamate ligase
EC 6.3.2.61
Class: Ligases > Forming carbon-nitrogen bonds > Acid-D-amino-acid ligases (peptide synthases)
Systematic name: [tubulin]-L-glutamate:L-glutamate ligase (ADP-forming)
Also called: alpha-tubulin-glutamate ligase; tubulin polyglutamylase; TTLL1 (ambiguous); TTLL5 (ambiguous); TTLL6 (ambiguous)

[Comment]
  The eukaryotic tubulin proteins, which polymerize into microtubules, are highly modified by the addition of side-chains. The polyglutamylation reaction catalysed by this group of enzymes consists of two biochemically distinct steps: initiation and elongation. Initiation comprises the formation of an isopeptide bond with the gamma-carboxyl group of the glutamate acceptor site in a glutamate-rich C-terminal region of tubulin, whereas elongation consists of the addition of glutamate residues linked by regular peptide bonds to the gamma-linked residue. This entry describes enzymes that act on both alpha- and beta-tubulins.

[Orthologs]
  tubulin polyglutamylase TTLL6/13 (TTLL6_13, K16582): human TTLL6, TTLL13
  tubulin polyglutamylase TTLL5 (TTLL5, K16602): human TTLL5
  tubulin polyglutamylase TTLL9 (TTLL9, K16603): human TTLL9
  tubulin polyglutamylase TTLL1 (TTLL1, K16599): human TTLL1

[History]
  EC 6.3.2.61 created 2021

[References]
  Regnard C et al. Tubulin polyglutamylase: partial purification and enzymatic properties. Biochemistry 37:8395-404 (1998) PMID:9622491
  Regnard C et al. Tubulin polyglutamylase: isozymic variants and regulation during the cell cycle in HeLa cells. J Cell Sci 112 ( Pt 23):4281-9 (1999) PMID:10564646
  Westermann S et al. Synthetic peptides identify the minimal substrate requirements of tubulin polyglutamylase in side chain elongation. FEBS Lett 459:90-4 (1999) PMID:10508923
  Janke C et al. Tubulin polyglutamylase enzymes are members of the TTL domain protein family. Science 308:1758-62 (2005) PMID:15890843
  van Dijk J et al. A targeted multienzyme mechanism for selective microtubule polyglutamylation. Mol Cell 26:437-48 (2007) PMID:17499049
  Wloga D et al. Glutamylation on alpha-tubulin is not essential but affects the assembly and functions of a subset of microtubules in Tetrahymena thermophila. Eukaryot Cell 7:1362-72 (2008) PMID:18586949
  van Dijk J et al. Polyglutamylation is a post-translational modification with a broad range of substrates. J Biol Chem 283:3915-22 (2008) PMID:18045879
